# Firmonertinib
KEGG drug group DG03322

Class
* Antineoplastic
* DG01918  Tyrosine kinase inhibitor
* DG01917  Receptor tyrosine kinase inhibitor

Members
* D12956  Firmonertinib (USAN/INN)
* D12957  Firmonertinib mesylate (USAN)

Comment
* ATC code: L01EB12
